DLG5 (Homo sapiens): relations recorded in PhosphoSitePlus

DLG5 has its phosphorylation controlled by CDKL5 [PMID 23186163, 23312004, 23749302, 25159151, 27251275, 30266825].